protein-Npi-phosphohistidine---trehalose phosphotransferase
EC 2.7.1.201
Class: Transferases > Transferring phosphorus-containing groups > Phosphotransferases with an alcohol group as acceptor
Systematic name: protein-Npi-phospho-L-histidine:alpha,alpha-trehalose Npi-phosphotransferase
Also called: treB (gene name); trehalose PTS permease; EIITre; Enzyme IITre

[Reaction]
[protein]-Npi-phospho-L-histidine + alpha,alpha-trehalose[side 1] = [protein]-L-histidine + alpha,alpha-trehalose 6-phosphate[side 2]

[Reactions in KEGG]
alpha,alpha-Trehalose + Protein N(pi)-phospho-L-histidine <=> alpha,alpha'-Trehalose 6-phosphate + Protein histidine (R02780)
Trehalose + Protein N(pi)-phospho-L-histidine <=> Trehalose 6-phosphate + Protein histidine (R06229)

[Substrates]
[protein]-Npi-phospho-L-histidine; alpha,alpha-trehalose[side 1]

[Products]
[protein]-L-histidine; alpha,alpha-trehalose 6-phosphate[side 2]

[Pathways]
Starch and sucrose metabolism (map00500)

[Comment]
This enzyme is a component (known as enzyme II) of a phosphoenolpyruvate (PEP)-dependent, sugar transporting phosphotransferase system (PTS). The system, which is found only in prokaryotes, simultaneously transports its substrate from the periplasm or extracellular space into the cytoplasm and phosphorylates it. The phosphate donor, which is shared among the different systems, is a phospho-carrier protein of low molecular mass that has been phosphorylated by EC 2.7.3.9 (phosphoenolpyruvate---protein phosphotransferase). Enzyme II, on the other hand, is specific for a particular substrate, although in some cases alternative substrates can be transported with lower efficiency. The reaction involves a successive transfer of the phosphate group to several amino acids within the enzyme before the final transfer to the substrate.

[Orthologs]
trehalose PTS system EIIBC or EIIBCA component (treB, treP, K02819): E. coli treB

[History]
EC 2.7.1.201 created 1972 as EC 2.7.1.69, part transferred 2016 to EC 2.7.1.201

[References]
Boos W et al. Trehalose transport and metabolism in Escherichia coli. J Bacteriol 172:3450-61 (1990) PMID:2160944
Klein W et al. Molecular analysis of treB encoding the Escherichia coli enzyme II specific for trehalose. J Bacteriol 177:4043-52 (1995) PMID:7608078
